Organism: Homo sapiens

Complexes listed under this subunit:
1. HT_DM_Cluster309: [this subunit], STMN2, STMN4, DCPH1, STMN3 [Compleat; PMID 22036573]

Subunit: STMN1